MNXR172885: tryptophan 2,3-dioxygenase

Reaction: 6-Fluoro-N-formylkynurenine = 6-Fluoro-DL-tryptophan + O2
Not balanced or not checked.
Compounds:
- 6-Fluoro-N-formylkynurenine (MNXM1100214; sabiorkM:31156)
- 6-Fluoro-DL-tryptophan (MNXM48360; chebi:182183), C11H11FN2O2, charge 0, SMILES NC(CC1=CNC2=C1C=CC(F)=C2)C(=O)O
- O2 (MNXM735438; chebi:15379), O2, charge 0, SMILES O=O
EC numbers: 1.13.11.11 (tryptophan 2,3-dioxygenase)

The same reaction in each source database:
- SABIO-RK 15111: O2 + 6-Fluorotryptophan = 6-Fluoro-N-formylkynurenine
